Dexamethasone (part 4 of 7)
Rattus norvegicus, Comparative Toxicogenomics Database, MeSH D003907

- Dexamethasone affects the reaction [1-Naphthylisothiocyanate results in increased activity of MPO protein] (PMID 18590720)
- Dexamethasone inhibits the reaction [Carrageenan results in increased activity of MPO protein] (PMID 23872256)
- Dexamethasone inhibits the reaction [Lipopolysaccharides results in increased activity of MPO protein] (PMID 26360969)
- Dexamethasone inhibits the reaction [Paraquat results in increased activity of MPO protein] (PMID 17015168)
- Dexamethasone inhibits the reaction [Trinitrobenzenesulfonic Acid results in increased activity of MPO protein] (PMID 16867261)
- Testosterone inhibits the reaction [Dexamethasone results in increased expression of MRPS27 mRNA] (PMID 20032058)
- Testosterone inhibits the reaction [Dexamethasone results in decreased expression of MRTFA mRNA] (PMID 20032058)
- Mifepristone inhibits the reaction [Dexamethasone results in increased expression of MSTN mRNA] (PMID 12721153)
- Mifepristone inhibits the reaction [Dexamethasone results in increased expression of MSTN protein] (PMID 12721153)
- [Butyrates co-treated with Dexamethasone] results in increased expression of MT1A mRNA (PMID 1597404)
- [sodium propionate co-treated with Dexamethasone] results in increased expression of MT1A mRNA (PMID 1597404)
- Testosterone inhibits the reaction [Dexamethasone results in increased expression of MT1A mRNA] (PMID 20032058)
- Testosterone inhibits the reaction [Dexamethasone results in decreased expression of MTUS1 mRNA] (PMID 20032058)
- Testosterone inhibits the reaction [Dexamethasone results in increased expression of MYH14 mRNA] (PMID 20032058)
- Testosterone inhibits the reaction [Dexamethasone results in decreased expression of NBL1 mRNA] (PMID 20032058)
- Dexamethasone inhibits the reaction [Acrylamide results in increased expression of NEFM protein] (PMID 10678756)
- Dexamethasone inhibits the reaction [NGF protein promotes the reaction [Acrylamide results in increased expression of NEFM protein]] (PMID 10678756)
- Dexamethasone inhibits the reaction [NGF protein results in increased expression of NEFM protein] (PMID 10678756)
- Testosterone inhibits the reaction [Dexamethasone results in decreased expression of NELL2 mRNA] (PMID 20032058)
- Testosterone inhibits the reaction [Dexamethasone results in decreased expression of NEU2 mRNA] (PMID 20032058)
- Testosterone inhibits the reaction [Dexamethasone results in increased expression of NFE2L1 mRNA] (PMID 20032058)
- Testosterone inhibits the reaction [Dexamethasone results in increased expression of NFKBIA mRNA] (PMID 20032058)
- Dexamethasone inhibits the reaction [Carrageenan results in increased expression of NGF protein] (PMID 10653021)
- Testosterone inhibits the reaction [Dexamethasone results in decreased expression of NID2 mRNA] (PMID 20032058)
- Dexamethasone inhibits the reaction [nitrofen inhibits the reaction [NKX2-1 protein binds to SFTPB promoter]] (PMID 10830305)
- Dexamethasone inhibits the reaction [nitrofen results in decreased expression of NKX2-1 mRNA] (PMID 10830305)
- Dexamethasone inhibits the reaction [nitrofen results in decreased expression of NKX2-1 protein] (PMID 10830305)
- Chloroquine inhibits the reaction [PPARG protein inhibits the reaction [Dexamethasone results in increased expression of NLRP3 protein]] (PMID 38286393)
- PPARG protein inhibits the reaction [Dexamethasone results in increased expression of NLRP3 protein] (PMID 38286393)
- NOG protein inhibits the reaction [ginsenoside Rg3 inhibits the reaction [Dexamethasone inhibits the reaction [[Ascorbic Acid co-treated with beta-glycerophosphoric acid] results in increased expression of RUNX2 protein]]] (PMID 27387537)
- NOG protein inhibits the reaction [ginsenoside Rg3 inhibits the reaction [Dexamethasone results in decreased expression of TNFRSF11B mRNA]] (PMID 27387537)
- NOG protein inhibits the reaction [ginsenoside Rg3 inhibits the reaction [Dexamethasone results in decreased expression of TNFRSF11B protein]] (PMID 27387537)
- NOG protein inhibits the reaction [ginsenoside Rg3 inhibits the reaction [Dexamethasone results in increased expression of TNFSF11 mRNA]] (PMID 27387537)
- NOG protein inhibits the reaction [ginsenoside Rg3 inhibits the reaction [Dexamethasone results in increased expression of TNFSF11 protein]] (PMID 27387537)
- Testosterone inhibits the reaction [Dexamethasone results in increased expression of NOL3 mRNA] (PMID 20032058)
- Acetylcarnitine affects the reaction [Dexamethasone results in increased expression of NOS1 mRNA] (PMID 21986892)
- Dexamethasone inhibits the reaction [Paraquat results in increased expression of NOS1 mRNA] (PMID 34218561)
- Dexamethasone inhibits the reaction [Paraquat results in increased expression of NOS1 protein] (PMID 34218561)
- Melatonin affects the reaction [Dexamethasone results in increased expression of NOS1 mRNA] (PMID 21986892)
- Acetylcarnitine affects the reaction [Dexamethasone results in increased expression of NOS2 mRNA] (PMID 21986892)
- Dexamethasone inhibits the reaction [Carrageenan results in increased expression of NOS2 mRNA] (PMID 27803785)
- Dexamethasone inhibits the reaction [Carrageenan results in increased expression of NOS2 protein] (PMID 7542281)
- Dexamethasone inhibits the reaction [Endotoxins results in increased expression of NOS2 protein] (PMID 7537235)
- Dexamethasone inhibits the reaction [Indomethacin results in increased activity of NOS2 protein] (PMID 12568917)
- Dexamethasone inhibits the reaction [Indomethacin results in increased expression of NOS2 mRNA] (PMID 10574470)
- Dexamethasone inhibits the reaction [Lipopolysaccharides results in increased expression of NOS2 mRNA] (PMID 11004044, 26360969)
- Dexamethasone inhibits the reaction [Ozone results in increased expression of NOS2 mRNA] (PMID 8666049)
- Melatonin affects the reaction [Dexamethasone results in increased expression of NOS2 mRNA] (PMID 21986892)
- Atorvastatin inhibits the reaction [Dexamethasone results in decreased expression of NOS3 mRNA] (PMID 17042910)
- [Dexamethasone co-treated with Atorvastatin] results in increased expression of NOS3 mRNA (PMID 17042910)
- [Vitamin E co-treated with Ascorbic Acid] inhibits the reaction [Dexamethasone results in decreased expression of NOS3 protein] (PMID 20068362)
- Dexamethasone inhibits the reaction [Lipopolysaccharides results in increased expression of NOTCH1 mRNA] (PMID 18449946)
- Mifepristone inhibits the reaction [Dexamethasone results in decreased expression of NPHS1 mRNA] (PMID 30359671)
- Mifepristone inhibits the reaction [Dexamethasone results in decreased expression of NPHS2 mRNA] (PMID 30359671)
- Dexamethasone inhibits the reaction [nitrofen results in decreased expression of NPPA mRNA] (PMID 11584395)
- Dexamethasone inhibits the reaction [nitrofen results in decreased expression of NPPA protein] (PMID 11584395)
- Dexamethasone inhibits the reaction [nitrofen results in increased expression of NPR1 mRNA] (PMID 10898224)
- Testosterone inhibits the reaction [Dexamethasone results in decreased expression of NPR1 mRNA] (PMID 20032058)
- Dexamethasone inhibits the reaction [nitrofen results in increased expression of NPR2 mRNA] (PMID 10898224)
- Dexamethasone inhibits the reaction [nitrofen results in increased expression of NPR3 mRNA] (PMID 10898224)
- 17-(dimethylaminoethylamino)-17-demethoxygeldanamycin inhibits the reaction [Dexamethasone inhibits the reaction [Glucose results in increased expression of NPY protein]] (PMID 31778773)
- Dexamethasone inhibits the reaction [Glucose results in increased expression of NPY protein] (PMID 31778773)
- Dexamethasone inhibits the reaction [Reserpine results in increased expression of NPY mRNA] (PMID 20504635)
- trichostatin A inhibits the reaction [Dexamethasone results in increased expression of NPY mRNA] (PMID 31778773)
- tubacin inhibits the reaction [Dexamethasone results in increased expression of NPY mRNA] (PMID 31778773)
- Dexamethasone inhibits the reaction [2-tert-butylhydroquinone results in increased expression of and results in increased activity of NQO1 protein] (PMID 7587946)
- Dexamethasone inhibits the reaction [2-tert-butylhydroquinone results in increased expression of NQO1 mRNA] (PMID 7587946)
- Dexamethasone inhibits the reaction [benz(a)anthracene results in increased activity of NQO1 protein] (PMID 7587946)
- Dexamethasone inhibits the reaction [benz(a)anthracene results in increased expression of NQO1 mRNA] (PMID 7587946)
- Dexamethasone inhibits the reaction [Tetrachlorodibenzodioxin results in increased activity of NQO1 protein] (PMID 7587946)
- Dexamethasone promotes the reaction [Tetrachlorodibenzodioxin results in increased expression of NQO1 mRNA] (PMID 17690134)
- Mifepristone inhibits the reaction [Dexamethasone inhibits the reaction [benz(a)anthracene results in increased activity of NQO1 protein]] (PMID 7587946)
- Mifepristone inhibits the reaction [Dexamethasone promotes the reaction [Tetrachlorodibenzodioxin results in increased expression of NQO1 mRNA]] (PMID 17690134)
- Testosterone inhibits the reaction [Dexamethasone results in increased expression of NR1H3 mRNA] (PMID 20032058)
- Dactinomycin inhibits the reaction [Dexamethasone results in increased expression of NR1I2 mRNA] (PMID 20599767)
- Mifepristone inhibits the reaction [Dexamethasone results in increased expression of NR1I2 mRNA] (PMID 20599767)
- Tetradecanoylphorbol Acetate inhibits the reaction [Dexamethasone results in increased expression of NR1I2 protein] (PMID 18473823)
- KN 62 inhibits the reaction [Dexamethasone results in increased expression of NR1I3 protein] (PMID 18473823)
- Testosterone inhibits the reaction [Dexamethasone results in decreased expression of NR2F1 mRNA] (PMID 20032058)
- [Dexamethasone results in increased expression of NR2F2 protein] which results in decreased abundance of Testosterone (PMID 22615892)
- [Dibutyl Phthalate co-treated with Dexamethasone] results in increased expression of NR2F2 protein (PMID 22615892)
- [[Dibutyl Phthalate co-treated with Dexamethasone] results in increased expression of NR2F2 protein] which results in decreased abundance of Testosterone (PMID 22615892)
- 17-(dimethylaminoethylamino)-17-demethoxygeldanamycin inhibits the reaction [Dexamethasone affects the localization of NR3C1 protein] (PMID 31778773)
- Dexamethasone affects the localization of and results in increased activity of NR3C1 protein (PMID 15872096)
- Dexamethasone binds to and results in increased activity of NR3C1 protein (PMID 11906248, 15674094)
- [Dexamethasone binds to NR3C1 protein] which results in increased expression of SLC51A mRNA (PMID 19562681)
- [Dexamethasone binds to NR3C1 protein] which results in increased expression of SLC51B mRNA (PMID 19562681)
- Dexamethasone promotes the reaction [NR3C1 protein binds to SLC30A2 promoter] (PMID 20133611)
- Dexamethasone promotes the reaction [[NR3C1 protein binds to TAT promoter] which results in increased expression of TAT mRNA] (PMID 22465009)
- Dexamethasone results in increased expression of and affects the localization of NR3C1 protein (PMID 34537908)
- Dithiothreitol inhibits the reaction [methyl methanethiosulfonate inhibits the reaction [Dexamethasone binds to NR3C1 protein]] (PMID 2226332)
- Dithiothreitol inhibits the reaction [sodium arsenite inhibits the reaction [Dexamethasone binds to NR3C1 protein]] (PMID 2226332)
- [Lithium Chloride co-treated with Pilocarpine] affects the reaction [Dexamethasone results in increased expression of NR3C1 mRNA] (PMID 32494933)
- [Lithium Chloride co-treated with Pilocarpine] affects the reaction [Dexamethasone results in increased expression of NR3C1 protein] (PMID 32494933)
- Lithium inhibits the reaction [Dexamethasone affects the localization of and results in increased activity of NR3C1 protein] (PMID 15872096)
- Melatonin inhibits the reaction [Dexamethasone results in increased expression of NR3C1 mRNA] (PMID 10463946)
- methyl methanethiosulfonate inhibits the reaction [Dexamethasone binds to NR3C1 protein] (PMID 2226332)
- Mifepristone inhibits the reaction [Dexamethasone affects the localization of NR3C1 protein] (PMID 18556366)
- Polychlorinated Biphenyls analog promotes the reaction [Dexamethasone binds to and results in increased activity of NR3C1 protein] (PMID 11906248)
- RNF4 protein promotes the reaction [Dexamethasone results in increased activity of NR3C1 protein] (PMID 9710597)
- sodium arsenite inhibits the reaction [Dexamethasone binds to NR3C1 protein] (PMID 2226332)
- Tetrachlorodibenzodioxin inhibits the reaction [Dexamethasone binds to NR3C1 protein] (PMID 2770702)
- trichostatin A inhibits the reaction [Dexamethasone affects the localization of NR3C1 protein] (PMID 31778773)
- tubacin inhibits the reaction [Dexamethasone affects the localization of NR3C1 protein] (PMID 31778773)
- Valproic Acid inhibits the reaction [Dexamethasone affects the localization of and results in increased activity of NR3C1 protein] (PMID 15872096)
- Dexamethasone promotes the reaction [NR3C2 protein binds to TBX2 promoter] (PMID 36790081)
- Dexamethasone results in increased expression of and affects the localization of NR3C2 protein (PMID 36790081)
- Fluoxetine affects the reaction [Dexamethasone binds to NR3C2 protein] (PMID 21281618)
- Mifepristone inhibits the reaction [Dexamethasone results in increased expression of NRG1 protein] (PMID 34189720)
- Testosterone inhibits the reaction [Dexamethasone results in increased expression of NRXN2 mRNA] (PMID 20032058)
- Dexamethasone inhibits the reaction [Arsanilic Acid results in decreased expression of NTRK2 mRNA] (PMID 30628712)
- Dexamethasone inhibits the reaction [Arsanilic Acid results in decreased expression of NTRK2 protein] (PMID 30628712)
- Mifepristone inhibits the reaction [Dexamethasone inhibits the reaction [Arsanilic Acid results in decreased expression of NTRK2 mRNA]] (PMID 30628712)
- Mifepristone inhibits the reaction [Dexamethasone inhibits the reaction [Arsanilic Acid results in decreased expression of NTRK2 protein]] (PMID 30628712)
- Dexamethasone inhibits the reaction [Freund's Adjuvant results in decreased expression of OBP3 mRNA] (PMID 21149847)
- Dexamethasone inhibits the reaction [Freund's Adjuvant results in decreased expression of OMD mRNA] (PMID 21149847)
- Cycloheximide inhibits the reaction [Dexamethasone results in increased expression of ORM1 mRNA] (PMID 20599767)
- pirinixic acid inhibits the reaction [Dexamethasone results in increased expression of ORM1 mRNA] (PMID 15661831)
- PPARA protein inhibits the reaction [Dexamethasone results in increased expression of ORM1 mRNA] (PMID 15661831)
- Dexamethasone results in increased expression of and results in increased activity of PAM protein (PMID 10347250)
- Dexamethasone inhibits the reaction [Freund's Adjuvant results in decreased expression of PBSN mRNA] (PMID 21149847)
- Testosterone inhibits the reaction [Dexamethasone results in decreased expression of PCBD1 mRNA] (PMID 20032058)
- Testosterone inhibits the reaction [Dexamethasone results in decreased expression of PCBP3 mRNA] (PMID 20032058)
- [Dexamethasone co-treated with Cyclic AMP] results in increased expression of PCK1 mRNA (PMID 22676303, 8971075)
- Dexamethasone promotes the reaction [Colforsin results in increased expression of PCK1 mRNA] (PMID 25851902)
- Fatty Acids analog inhibits the reaction [[Dexamethasone co-treated with Cyclic AMP] results in increased expression of PCK1 mRNA] (PMID 22676303)
- Hydrogen Peroxide inhibits the reaction [[Dexamethasone co-treated with Cyclic AMP] results in increased expression of PCK1 mRNA] (PMID 8971075)
- Lithium Chloride inhibits the reaction [Dexamethasone results in increased expression of PCK1 mRNA] (PMID 1371108)
- sodium arsenite inhibits the reaction [[Dexamethasone co-treated with Cyclic AMP] results in increased expression of PCK1 mRNA] (PMID 8971075)
- Dexamethasone inhibits the reaction [Ozone results in increased expression of PCNA protein] (PMID 9517619)
- Testosterone inhibits the reaction [Dexamethasone results in decreased expression of PCP4 mRNA] (PMID 20032058)
- Dexamethasone inhibits the reaction [nitrofen results in decreased expression of PDGFA mRNA] (PMID 10646786)
- Niacinamide inhibits the reaction [Dexamethasone results in increased expression of PDK4 protein] (PMID 20181797)
- [Dexamethasone results in decreased oxidation of Glucose] which results in increased phosphorylation of and results in decreased activity of PDP1 protein (PMID 20181797)
- Dexamethasone results in increased phosphorylation of and results in decreased activity of PDP1 protein (PMID 20181797)
- Niacinamide inhibits the reaction [Dexamethasone results in increased phosphorylation of PDP1 protein] (PMID 20181797)
- Dexamethasone promotes the reaction [Colforsin results in increased expression of PENK mRNA] (PMID 11113530)
- Testosterone inhibits the reaction [Dexamethasone results in increased expression of PER1 mRNA] (PMID 20032058)
- Testosterone inhibits the reaction [Dexamethasone results in decreased expression of PFKL mRNA] (PMID 20032058)
- Testosterone inhibits the reaction [Dexamethasone results in increased expression of PFN2 mRNA] (PMID 20032058)
- Testosterone inhibits the reaction [Dexamethasone results in increased expression of PHLDA3 mRNA] (PMID 20032058)
- Testosterone inhibits the reaction [Dexamethasone results in increased expression of PIK3R1 mRNA] (PMID 20032058)
- Testosterone inhibits the reaction [Dexamethasone results in decreased expression of PIM1 mRNA] (PMID 20032058)
- Testosterone inhibits the reaction [Dexamethasone results in increased expression of PIM3 mRNA] (PMID 20032058)
- Testosterone inhibits the reaction [Dexamethasone results in decreased expression of PIP4K2A mRNA] (PMID 20032058)
- Testosterone inhibits the reaction [Dexamethasone results in increased expression of PLA2G1B mRNA] (PMID 20032058)
- Testosterone inhibits the reaction [Dexamethasone results in increased expression of PLCD3 mRNA] (PMID 20032058)
- Testosterone inhibits the reaction [Dexamethasone results in decreased expression of PLIN1 mRNA] (PMID 20032058)
- Testosterone inhibits the reaction [Dexamethasone results in decreased expression of PLK4 mRNA] (PMID 20032058)
- Dexamethasone inhibits the reaction [Reserpine results in decreased expression of PNMT mRNA] (PMID 20504635)
- Mifepristone inhibits the reaction [Dexamethasone results in decreased expression of POMC mRNA] (PMID 32445661)
- Testosterone inhibits the reaction [Dexamethasone results in increased expression of POR mRNA] (PMID 20032058)
- [Dexamethasone co-treated with Ibuprofen] results in increased expression of PPARA mRNA (PMID 29222744)
- Atorvastatin inhibits the reaction [Dexamethasone results in increased expression of PPARG mRNA] (PMID 38971901)
- Atorvastatin inhibits the reaction [Dexamethasone results in increased expression of PPARG protein] (PMID 38971901)
- Dexamethasone inhibits the reaction [Trinitrobenzenesulfonic Acid results in decreased expression of PPARG mRNA] (PMID 16782535)
- Dexamethasone inhibits the reaction [Trinitrobenzenesulfonic Acid results in decreased expression of PPARG protein] (PMID 16782535)
- [Dexamethasone co-treated with Cyclic AMP] results in increased expression of PPARGC1A mRNA (PMID 22676303)
- Fatty Acids analog inhibits the reaction [[Dexamethasone co-treated with Cyclic AMP] results in increased expression of PPARGC1A mRNA] (PMID 22676303)
- Fatty Acids analog inhibits the reaction [[Dexamethasone co-treated with Cyclic AMP] results in increased phosphorylation of PPARGC1A protein] (PMID 22676303)
- Testosterone inhibits the reaction [Dexamethasone results in decreased expression of PPARGC1A protein] (PMID 21094144)
- Testosterone inhibits the reaction [Dexamethasone results in increased expression of PPIB mRNA] (PMID 20032058)
- Testosterone inhibits the reaction [Dexamethasone results in decreased expression of PRIM2 mRNA] (PMID 20032058)
- Testosterone inhibits the reaction [Dexamethasone results in decreased phosphorylation of PRKACB protein] (PMID 20032058)
- Testosterone inhibits the reaction [Dexamethasone results in decreased expression of PRKAG2 mRNA] (PMID 20032058)
- [Bupivacaine co-treated with Tetrodotoxin co-treated with Dexamethasone] results in decreased expression of PRKCB mRNA (PMID 22341215)
- Dexamethasone inhibits the reaction [Freund's Adjuvant results in increased expression of PRLR mRNA] (PMID 21149847)
- Testosterone inhibits the reaction [Dexamethasone results in decreased expression of PSAP mRNA] (PMID 20032058)
- Testosterone inhibits the reaction [Dexamethasone results in decreased expression of PSAT1 mRNA] (PMID 20032058)
- Testosterone inhibits the reaction [Dexamethasone results in increased expression of PSMD8 mRNA] (PMID 20032058)
- Dexamethasone inhibits the reaction [sephadex results in increased expression of PTGR1 protein] (PMID 25878373)
- Testosterone inhibits the reaction [Dexamethasone results in increased expression of PTGS1 mRNA] (PMID 20032058)
- Dexamethasone inhibits the reaction [Carrageenan results in increased expression of PTGS2 mRNA] (PMID 27803785)
- Dexamethasone inhibits the reaction [Lipopolysaccharides results in increased expression of PTGS2 mRNA] (PMID 11004044)
- Dexamethasone inhibits the reaction [Trinitrobenzenesulfonic Acid results in increased expression of PTGS2 mRNA] (PMID 16782535)
- Dexamethasone inhibits the reaction [Trinitrobenzenesulfonic Acid results in increased expression of PTGS2 protein] (PMID 16782535)
- Dexamethasone inhibits the reaction [Zymosan results in increased expression of PTGS2 mRNA] (PMID 11099482)
- Dexamethasone inhibits the reaction [Zymosan results in increased expression of PTGS2 protein] (PMID 11099482)
- Mifepristone inhibits the reaction [Dexamethasone results in increased expression of PTGS2 protein] (PMID 18650268)
- [prolinedithiocarbamate co-treated with Dexamethasone] results in decreased activity of PTGS2 protein (PMID 11159707)
- Testosterone inhibits the reaction [Dexamethasone results in increased expression of PTPRR mRNA] (PMID 20032058)
- Mifepristone inhibits the reaction [Dexamethasone results in decreased expression of PVALB protein] (PMID 34189720)
- Testosterone inhibits the reaction [Dexamethasone results in decreased expression of RAB3D mRNA] (PMID 20032058)
- Testosterone inhibits the reaction [Dexamethasone results in decreased expression of RALGPS2 mRNA] (PMID 20032058)
- Dexamethasone inhibits the reaction [Freund's Adjuvant results in decreased expression of RDH2 mRNA] (PMID 21149847)
- Dexamethasone inhibits the reaction [Paraquat results in increased expression of RELA protein] (PMID 25891457)
- Dexamethasone promotes the reaction [1-Naphthylisothiocyanate results in increased localization of RELA protein] (PMID 18590720)
- Dexamethasone promotes the reaction [Losartan inhibits the reaction [Tobacco Smoke Pollution results in increased expression of RELA protein]] (PMID 32812458)
- Mifepristone inhibits the reaction [Dexamethasone results in decreased expression of RET mRNA] (PMID 30359671)
- Testosterone inhibits the reaction [Dexamethasone results in decreased expression of RGN mRNA] (PMID 20032058)
- Dexamethasone inhibits the reaction [Freund's Adjuvant results in increased expression of RGS4 mRNA] (PMID 21149847)
- Testosterone inhibits the reaction [Dexamethasone results in increased expression of RHOB mRNA] (PMID 20032058)
- Testosterone inhibits the reaction [Dexamethasone results in increased expression of RNF138 mRNA] (PMID 20032058)
- Dexamethasone inhibits the reaction [Freund's Adjuvant results in increased expression of RT1-DB1 mRNA] (PMID 21149847)
- Testosterone inhibits the reaction [Dexamethasone results in decreased expression of RT1-N1 mRNA] (PMID 20032058)
- Dexamethasone inhibits the reaction [Freund's Adjuvant results in increased expression of RUNX1 mRNA] (PMID 21149847)
- Acetylcysteine inhibits the reaction [Dexamethasone affects the expression of RUNX2 mRNA] (PMID 24239970)
- Atorvastatin inhibits the reaction [Dexamethasone results in decreased expression of RUNX2 mRNA] (PMID 38971901)
- Atorvastatin inhibits the reaction [Dexamethasone results in decreased expression of RUNX2 protein] (PMID 38971901)
- [beta-glycerophosphoric acid co-treated with Ascorbic Acid co-treated with Dexamethasone] affects the expression of RUNX2 mRNA (PMID 27028516)
- caffeic acid phenethyl ester inhibits the reaction [Dexamethasone results in decreased expression of RUNX2 protein] (PMID 28363435)
- Dexamethasone inhibits the reaction [[Ascorbic Acid co-treated with beta-glycerophosphoric acid] results in increased expression of RUNX2 protein] (PMID 27387537)
- ginsenoside Rg3 inhibits the reaction [Dexamethasone inhibits the reaction [[Ascorbic Acid co-treated with beta-glycerophosphoric acid] results in increased expression of RUNX2 protein]] (PMID 27387537)
- ginsenoside Rg3 inhibits the reaction [Dexamethasone results in decreased expression of RUNX2 mRNA] (PMID 27387537)
- ginsenoside Rg3 inhibits the reaction [Dexamethasone results in decreased expression of RUNX2 protein] (PMID 27387537)
- Hydrogen Peroxide affects the reaction [[beta-glycerophosphoric acid co-treated with Ascorbic Acid co-treated with Dexamethasone] affects the expression of RUNX2 mRNA] (PMID 27028516)
- Quercetin affects the reaction [Hydrogen Peroxide affects the reaction [[beta-glycerophosphoric acid co-treated with Ascorbic Acid co-treated with Dexamethasone] affects the expression of RUNX2 mRNA]] (PMID 27028516)
- Testosterone inhibits the reaction [Dexamethasone results in increased expression of RYK mRNA] (PMID 20032058)
- Testosterone inhibits the reaction [Dexamethasone results in increased expression of S100A9 mRNA] (PMID 20032058)
- Dexamethasone inhibits the reaction [Freund's Adjuvant results in increased expression of SCG2 mRNA] (PMID 21149847)
- Testosterone inhibits the reaction [Dexamethasone results in decreased expression of SCN8A mRNA] (PMID 20032058)
- Testosterone inhibits the reaction [Dexamethasone results in increased expression of SDC4 mRNA] (PMID 20032058)
- Colforsin promotes the reaction [Dexamethasone results in increased expression of SELENOP mRNA] (PMID 18972406)
- Metformin inhibits the reaction [Dexamethasone results in increased expression of SELENOP mRNA] (PMID 19576170)
- Metformin inhibits the reaction [Dexamethasone results in increased secretion of SELENOP protein] (PMID 19576170)
- Metformin inhibits the reaction [Dexamethasone results in increased expression of SEPHS2 mRNA] (PMID 19576170)
- Dexamethasone inhibits the reaction [Freund's Adjuvant results in increased expression of SERPINA7 mRNA] (PMID 21149847)
- Dexamethasone results in increased cleavage of and results in increased activity of and affects the localization of SERPINB1A protein modified form (PMID 25447644)
- Testosterone inhibits the reaction [Dexamethasone results in decreased expression of SERPINB1A mRNA] (PMID 20032058)
- Testosterone inhibits the reaction [Dexamethasone results in increased expression of SESN1 mRNA] (PMID 20032058)
- Dexamethasone inhibits the reaction [nitrofen results in decreased expression of SFTPA1 mRNA] (PMID 11051153, 23354098)
- Dexamethasone inhibits the reaction [nitrofen results in decreased expression of SFTPA1 protein] (PMID 11051153, 23354098)
- Dexamethasone inhibits the reaction [nitrofen results in decreased expression of SFTPB mRNA] (PMID 10830305, 11051153)
- Dexamethasone inhibits the reaction [nitrofen results in decreased expression of SFTPB protein] (PMID 11051153)
- Testosterone inhibits the reaction [Dexamethasone results in decreased expression of SFXN5 mRNA] (PMID 20032058)
- Mifepristone inhibits the reaction [Dexamethasone results in increased expression of SGK1 mRNA] (PMID 15793248, 17690134)
- Testosterone inhibits the reaction [Dexamethasone results in increased expression of SGMS1 mRNA] (PMID 20032058)
- Mifepristone inhibits the reaction [Dexamethasone results in decreased expression of SIRT1 mRNA] (PMID 33619658)
- SIRT1 protein inhibits the reaction [Dexamethasone results in increased expression of UCP3 mRNA] (PMID 17884810)
- Dexamethasone inhibits the reaction [Lipopolysaccharides results in decreased expression of SLC10A1 mRNA] (PMID 15205389)
- Dexamethasone inhibits the reaction [Arsanilic Acid results in decreased expression of SLC12A5 mRNA] (PMID 30628712)
- Dexamethasone inhibits the reaction [Arsanilic Acid results in decreased expression of SLC12A5 protein] (PMID 30628712)
- Mifepristone inhibits the reaction [Dexamethasone inhibits the reaction [Arsanilic Acid results in decreased expression of SLC12A5 mRNA]] (PMID 30628712)
- Mifepristone inhibits the reaction [Dexamethasone inhibits the reaction [Arsanilic Acid results in decreased expression of SLC12A5 protein]] (PMID 30628712)
- Testosterone inhibits the reaction [Dexamethasone results in increased expression of SLC15A4 mRNA] (PMID 20032058)
- Dexamethasone inhibits the reaction [Lipopolysaccharides results in decreased expression of SLC22A1 mRNA] (PMID 15205389)
- Testosterone inhibits the reaction [Dexamethasone results in increased expression of SLC22A4 mRNA] (PMID 20032058)
- Dexamethasone inhibits the reaction [Freund's Adjuvant results in decreased expression of SLC22A8 mRNA] (PMID 21149847)
- Testosterone inhibits the reaction [Dexamethasone results in increased expression of SLC28A2 mRNA] (PMID 20032058)
- Dexamethasone promotes the reaction [Fructose results in increased activity of SLC2A5 protein] (PMID 18556366)
- Dexamethasone promotes the reaction [Fructose results in increased expression of SLC2A5 mRNA] (PMID 18556366)
- Mifepristone inhibits the reaction [Dexamethasone promotes the reaction [Fructose results in increased activity of SLC2A5 protein]] (PMID 18556366)
